MNXR205567: reaction in the MetaNetX namespace

Reaction: NADH (MNXM10) + acetyl-CoA (MNXM1104266) + diphosphate (MNXM11) + 5'-Carboxy-alpha-chromanol (MNXM37803) + AMP (MNXM728294) + H2O2 (MNXM732620) = 7'-Carboxy-alpha-tocotrienol (MNXM39012) + ATP (MNXM3) + CoA (MNXM727276) + O2 (MNXM735438) + NAD(+) (MNXM8) + H2O (WATER)
Not balanced or not checked.
Compounds:
- NADH (MNXM10; chebi:57945), C21H27N7O14P2, charge -2, SMILES NC(=O)C1=CN([C@@H]2O[C@H](COP(=O)([O-])OP(=O)([O-])OC[C@H]3O[C@@H](N4C=NC5=C4N=CN=C5N)[C@H](O)[C@@H]3O)[C@@H](O)[C@H]2O)C=CC1
- acetyl-CoA (MNXM1104266; chebi:57288), C23H34N7O17P3S, charge -4, SMILES CC(=O)SCCNC(=O)CCNC(=O)[C@H](O)C(C)(C)COP(=O)([O-])OP(=O)([O-])OC[C@H]1O[C@@H](N2C=NC3=C2N=CN=C3N)[C@H](O)[C@@H]1OP(=O)([O-])[O-]
- diphosphate (MNXM11; chebi:33019), HO7P2, charge -3, SMILES [H]OP(=O)([O-])OP(=O)([O-])[O-]
- 5'-Carboxy-alpha-chromanol (MNXM37803; chebi:172549), C19H28O4, charge 0, SMILES CC1=C(C)C2=C(CC[C@@](C)(CCCC(C)C(=O)O)O2)C(C)=C1O
- AMP (MNXM728294; chebi:456215), C10H12N5O7P, charge -2, SMILES NC1=NC=NC2=C1N=CN2[C@@H]1O[C@H](COP(=O)([O-])[O-])[C@@H](O)[C@H]1O
- H2O2 (MNXM732620; chebi:16240), H2O2, charge 0, SMILES [H]OO[H]
- 7'-Carboxy-alpha-tocotrienol (MNXM39012; chebi:174684), C21H30O4, charge 0, SMILES CC1=C(C)C2=C(CC[C@@](C)(CC/C=C(\C)CCC(=O)O)O2)C(C)=C1O
- ATP (MNXM3; chebi:30616), C10H12N5O13P3, charge -4, SMILES NC1=NC=NC2=C1N=CN2[C@@H]1O[C@H](COP(=O)([O-])OP(=O)([O-])OP(=O)([O-])[O-])[C@@H](O)[C@H]1O
- CoA (MNXM727276; chebi:57287), C21H32N7O16P3S, charge -4, SMILES CC(C)(COP(=O)([O-])OP(=O)([O-])OC[C@H]1O[C@@H](N2C=NC3=C2N=CN=C3N)[C@H](O)[C@@H]1OP(=O)([O-])[O-])[C@@H](O)C(=O)NCCC(=O)NCCS
- O2 (MNXM735438; chebi:15379), O2, charge 0, SMILES O=O
- NAD(+) (MNXM8; chebi:57540), C21H26N7O14P2, charge -1, SMILES NC(=O)C1=CC=C[N+]([C@@H]2O[C@H](COP(=O)([O-])OP(=O)([O-])OC[C@H]3O[C@@H](N4C=NC5=C4N=CN=C5N)[C@H](O)[C@@H]3O)[C@@H](O)[C@H]2O)=C1
- H2O (WATER; mnx:WATER), H2O, charge 0, SMILES [H]O[H]

The same reaction in each source database:
- VMH HMR_6435: Water + O2 + 3 h + Nicotinamide adenine dinucleotide + Coenzyme A + ATP + 7-Carboxy-alpha-tocotrienol => Nicotinamide adenine dinucleotide - reduced + Acetyl-CoA + AMP + Diphosphate + Hydrogen peroxide + 5-Carboxy-Alpha-Chromanol
